Complex: ANO1-KCNE5 complex
Species: Homo sapiens
Database: CORUM
Synonyms: KCNE5-TMEM16A complex
Functions: membrane; chloride transmembrane transport
Cell line: HEK293 cells
Purification: pull down; fluorescence microscopy
Reference: PMID 33373586

Subunits (2):
- KCNE5 (potassium voltage-gated channel subfamily E regulatory subunit 5): Potassium voltage-gated channel subfamily E regulatory beta subunit 5
- ANO1 (anoctamin 1): Anoctamin-1
